Pathway: tricarboxylic acid cycle
Organism: Stenotrophomonas maltophilia (strain K279a)

Class: Carbohydrate metabolism

Sub-pathway: oxaloacetate from (S)-malate (quinone route)
Step 1 of 1: Probable malate:quinone oxidoreductase, gene mqo (Smlt1234), UniProt B2FSQ8, EC 1.1.5.4
  (S)-malate + a quinone = a quinol + oxaloacetate [RHEA:46012]
  Cofactors: FAD
  Evidence for the pathway: by sequence model

Sub-pathway: succinate from succinyl-CoA (ligase route)
Step 1 of 1: Succinate--CoA ligase [ADP-forming] subunit beta, gene sucC (Smlt3753), UniProt B2FRS3, EC 6.2.1.5
  succinyl-CoA + ADP + phosphate => succinate + ATP + CoA [RHEA:17661]
  succinyl-CoA + GDP + phosphate => GTP + succinate + CoA [RHEA:22120]
  Cofactors: Mg(2+)
  Function: Succinyl-CoA synthetase functions in the citric acid cycle (TCA), coupling the hydrolysis of succinyl-CoA to the synthesis of either ATP or GTP and thus represents the only step of substrate-level phosphorylation in the TCA. The beta subunit provides nucleotide specificity of the enzyme and binds the substrate succinate, while the binding sites for coenzyme A and phosphate are found in the alpha subunit.
  Evidence for the pathway: by sequence model
